Mixed connective tissue disease
KEGG disease H01710
Category: Immune system disease

Mixed connective tissue disease (MCTD) is a rare autoimmune disease characterized by a combination of clinical features of systemic lupus erythematosus, systemic sclerosis, and polymyositis with elevated antibodies to U1 small nuclear ribonucleoprotein (U1-RNP). The most common clinical manifestations of this disease are Raynaud's phenomenon, arthralgias, swollen joints, esophageal dysfunction, muscle weakness and fingers sausage-like appearance. The disease can be serious with development of pulmonary, kidney, cardiovascular, gastrointestinal, and central nervous system manifestations. The worst prognosis and high mortality are associated with the presence of pulmonary disease. Therapy should be individualised for each patient to address the specific organs involved and the severity of underlying disease activity. Inflammatory manifestations usually respond to steroid treatment, whereas clinical sclerodermatous manifestations such as sclerodactyly, and pulmonary interstitial disease more often require cytotoxic immunosuppressive treatment.

Classification
  Human diseases in ICD-11 classification > 04 Diseases of the immune system > Nonorgan specific systemic autoimmune disorders > 4A43  Overlap or undifferentiated nonorgan specific systemic autoimmune disease

Comment
  See also H00080 Systemic lupus erythematosus, H01492 Systemic sclerosis, and H01604 Polymyositis and dermatomyositis.

Cross-references
  ICD-11: 4A43.3
  MeSH: D008947

References
  Gunnarsson R et al. Mixed connective tissue disease. Best Pract Res Clin Rheumatol 30:95-111 (2016) doi:10.1016/j.berh.2016.03.002
  Sato S et al. Successful Immunosuppressive Treatment of Mixed Connective Tissue Disease Complicated by Microscopic Polyangiitis. Tohoku J Exp Med 239:111-6 (2016) doi:10.1620/tjem.239.111
  Ortega-Hernandez OD and Shoenfeld Y. Mixed connective tissue disease: an overview of clinical manifestations, diagnosis and treatment. Best Pract Res Clin Rheumatol 26:61-72 (2012) doi:10.1016/j.berh.2012.01.009
  Zold E et al. Mixed connective tissue disease associated with autoimmune hepatitis and pulmonary fibrosis. Isr Med Assoc J 16:733-4 (2014)
